Lipoprotein biosynthesis (diacylglyceryl transfer) in Bacillus mycoides (strain KBAB4) (Bacillus weihenstephanensis)

Class: Protein modification

Member: Phosphatidylglycerol--prolipoprotein diacylglyceryl transferase, gene lgt (BcerKBAB4_4955), UniProt A9VQ76, EC 2.5.1.145
  L-cysteinyl-[prolipoprotein] + a 1,2-diacyl-sn-glycero-3-phospho-(1'-sn-glycerol) = an S-1,2-diacyl-sn-glyceryl-L-cysteinyl-[prolipoprotein] + sn-glycerol 1-phosphate + H(+) [RHEA:56712]
  Location: Cell membrane; Multi-pass membrane protein
  Function: Catalyzes the transfer of the diacylglyceryl group from phosphatidylglycerol to the sulfhydryl group of the N-terminal cysteine of a prolipoprotein, the first step in the formation of mature lipoproteins.
  Evidence for the pathway: by sequence model
